Ethanolamine degradation in Pseudomonas aeruginosa (strain ATCC 15692 / DSM 22644 / CIP 104116 / JCM 14847 / LMG 12228 / 1C / PRS 101 / PAO1)

Class: Amine and polyamine degradation

Member: Ethanolamine ammonia-lyase small subunit, gene eutC (PA4025), UniProt Q9HX02, EC 4.3.1.7
  ethanolamine = acetaldehyde + NH4(+) [RHEA:15313]
  Cofactors: adenosylcob(III)alamin
  Location: Bacterial microcompartment
  Evidence for the pathway: by sequence model
